Organism: Homo sapiens

Causal relations, from stimulus to outcome:
RPS6KA5 acts, with unknown effect, on RPS6KA5 by phosphorylation at Ser752 (KMKKTSTsTETRSSS), Ser750 (RRKMKKTsTSTETRS), Ser758 (TSTETRSsSSESSHS).
  Evidence (PMID 15568999; Homo sapiens): Msk1 can autophosphorylate on at least six sites: ser-212, ser-376, ser-381, ser-750, ser-752 and ser-758. ser-750, ser-752 and ser-758 are phosphorylated by the n-terminal kinase domain;however, their function is not known.

TP53 (Cellular tumor antigen p53) increases the expression of IL6 by transcriptional regulation (indirect).
  Evidence (PMID 24737129; Homo sapiens, macrophage): We have identified a novel role for p53 that is specific to the regulation of several pro-inflammatory genes in human macrophages, including IL-6, IL-8 and CXCL1. Importantly, NF-κB co-activation is essential for this regulation

TP53 up-regulates Apoptosis (phenotype) (indirect).
  Evidence (PMID 24212651; Homo sapiens): P53 is a nuclear transcription factor with a pro-apoptotic function

TP53 increases the expression of AIFM2 by transcriptional regulation.
  Evidence (PMID 12135761; Homo sapiens): The p53 tumor suppressor protein induces cell cycle arrest or apoptosis in response to cellular stresses. We have identified PRG3 (p53-responsive gene 3), which is induced specifically under p53-dependent apoptotic conditions in human colon cancer cells, and encodes a novel polypeptide of 373 amino acids with a predicted molecular mass of 40.5 kDa. these results support the hypothesis that the expression of the PRG3 gene in cells undergoing p53‐dependent apoptosis involves direct activation of its promoter by p53.

TP53 down-regulates Proliferation (phenotype) (indirect).
  Evidence (PMID 7667317; Homo sapiens, fibroblast): P53 controls both the G2/M and the G1 cell cycle checkpoints and mediates reversible growth arrest in human fibroblasts

IL6 (Interleukin-6) up-regulates the activity of IL6R by binding.
  Evidence (PMID 18923185; Homo sapiens): IL-6 and IL-11 are the only members of the family that signal via the induction of a gp130 homodimer after binding their specific -receptors, IL-6R and IL-11R. When IL-6 binds to the homodimerized IL-6Rα/gp130Rβ, it results in a signaling cascade that is initiated by the autophoshorylation and activation of JAK.

IL6 up-regulates the activity of STAT3 (indirect).
  Evidence (PMID 23869758; Rattus norvegicus, skeletal muscle): IL-6 induced dose-dependent increase in satellite cell proliferation by activating the JAK2/STAT3/cyclin D1 pathway.Treatment with 1 ng/ml IL-6 for 3 h significantly increased p-STAT3+/MyoD+ cell numbers by 44% compared to control media only .

IL6 up-regulates Inflammation (phenotype) (indirect).
  Evidence (PMID 18231581; Homo sapiens): Induction and over-production of proinflammatory cytokines and chemokines, such as IL-6, IL-8, TNF-a and INF-c, were considered to be main mediators in the pathogenesis of SARS

IL6 up-regulates IL6R by binding.
  Evidence (PMID 23663276; Homo sapiens, muscle, skeletal muscle): In classical il-6 signaling, the cytokine first binds to the membrane-bound il-6 receptor (il-6r;cd126) that is induced to associate with a homodimer of gp130 which then transmits the intracellular signal.
  Evidence (PMID 8676083; Homo sapiens, neuron, brain): We first observed that cultured mouse embryonic dorsal root ganglia exhibited dramatic neurite extension by simultaneous addition of il-6 and soluble il-6r (sil-6r), a complex that is known to interact with and activate a signal transducing receptor component, gp130
  Evidence (PMID 15895091; Homo sapiens): We show that the augmentation of the il6 signal by recombinant il6 receptors (ril6r) delivery allows the functional recovery of phagocytes in a peritonitis mouse model.

IL6 up-regulates the activity of IL6ST by binding.
  Evidence (PMID 15895091; Homo sapiens, leukemia cell): A crystal structure of the ligand-binding domains of gp130 in complex with human interleukin-6 (il-6) and its a-receptor (il-6ralpha) revealed a hexameric architecture in which the gp130 membrane-distal regions were approximately 100 a apart, in contrast to the close apposition seen between short cytokine receptor complexes.

IL6 up-regulates the activity of IL6ST (indirect).
  Evidence (PMID 8511589; in vitro): The biological functions of interleukin-6 (IL-6) are mediated through a signal-transducing component of the IL-6 receptor, gp130, which is associated with the ligand-occupied IL-6 receptor (IL-6R) protein. Binding of IL-6 to IL-6R induced disulfide-linked homodimerization of gp130. Tyrosine kinase activity was associated with dimerized but not monomeric gp130 protein. Substitution of serine for proline residues 656 and 658 in the cytoplasmic motif abolished tyrosine kinase activation and cellular responses but not homodimerization of gp130.

JUN (Transcription factor Jun) down-regulates the activity of SMAD3 by binding.
  Evidence (PMID 10871633; Homo sapiens): These results indicate that interaction between Smad3 and c-Jun may repress Smad3 transcriptional activity.

JUN increases the expression of miR-155 (microRNA) by transcriptional regulation.
  Evidence (PMID 24708856; Homo sapiens): We found overexpression of miR-155 led to increase in cJUN, FOS and TRIB2, and decrease in MEIS1, GFI1, cMYC and JARID2.

JUN down-regulates Apoptosis (phenotype) (indirect).
  Evidence (PMID 12553907; Mus musculus): In contrast, c-Jun is required for the survival of liver tumor cells. Reduced tumor formation strictly correlated with high apoptotic indices in c-Jun-deficient tumors, suggesting that increased apoptosis in c-Jun-deficient liver tumors is the primary cause for impaired tumorigenesis.

JUN up-regulates Proliferation (phenotype) (indirect).
  Evidence (PMID 9878062; Homo sapiens): Functional data suggest that c-Jun is not merely a target for activation by many of the extracellular stimuli, but that it plays a role in mediating the cellular response. In the case of growth control, three lines of evidence suggest that the transcription factor AP-1, which is composed of Fos–Jun and Jun–Jun dimers, mediates cell proliferation in response to external growth signals in the form of peptide growth factors.

IL6R (Interleukin-6 receptor subunit alpha) up-regulates IL6ST by binding.
  Evidence (PMID 23663276; Homo sapiens): In classical il-6 signaling, the cytokine first binds to the membrane-bound il-6 receptor (il-6r;cd126) that is induced to associate with a homodimer of gp130 which then transmits the intracellular signal.
  Evidence (PMID 11238858; Homo sapiens, lymphoma cell): Part of the receptor for interleukin 6. Binds to il6 with low affinity, but does not transduce a signal. Signal activation necessitate an association with il6st. Activation may lead to the regulation of the immune response, acute-phase reactions and hematopoiesis.

CREB1 (Cyclic AMP-responsive element-binding protein 1) down-regulates the activity of FOXO (protein family) by binding.
  Evidence (PMID 15126506; Homo sapiens): We provide evidence that the acetyltransferase creb-binding protein (cbp) binds foxo resulting in acetylation of foxo. This acetylation inhibits foxo transcriptional activity

CREB1 up-regulates Proliferation (phenotype) (indirect).
  Evidence (PMID 20660310; Mus musculus, lung): Beta-catenin/CBP-driven transcription is critical for maintenance of an undifferentiated/proliferative state

STAT3 up-regulates Proliferation (phenotype) (indirect).
  Evidence (PMID 25194572; Homo sapiens, satellite cell): STAT3 signaling controls satellite cell expansion and skeletal muscle repair
  Evidence (PMID 30029643; Homo sapiens, mesenchymal stem cell, skeletal muscle): In summary, our results indicate IL-15 can stimulate the proliferation of FAPs through Jak-STAT pathway.
  Evidence (PMID 18177723; Homo sapiens, satellite cell): Altogether, these data demonstrate that IL-6 loss results in deficient STAT3 signaling in activated satellite cells, leading to their reduced proliferation and myogenic progression, and highlight the major role played by the IL-6/STAT3 axis in controlling these processes during compensatory hypertrophy.

GSK3B (Glycogen synthase kinase-3 beta) destabilizes TRAF6 by phosphorylation at Thr266 (ARHLQENtQSHMRML).
  Evidence (PMID 30806153; Homo sapiens, HEK-293T cell): TRAF6 was phosphorylated at Thr266 by GSK3B in most clinical CRC, which triggered K48-linked polyubiquitination and degradation of TRAF6 and thereby attenuated its inhibitory activity towards the autophagy-dependent CTNNB1 signaling.

GSK3B up-regulates the activity of NfKb-p65/p50 (complex) (indirect).
  Evidence (PMID 25309941): Following GSK3β activation, NF-κB is translocated from the cytoplasm to the nucleus and binds transcriptional sites with CBP leading to an increase in the transcription of pro-inflammatory cytokines (IL-1β, TNF-α, and IL-6).

GSK3B up-regulates NfKb-p65/p50 (complex) by phosphorylation.
  Evidence (PMID 17183360; Homo sapiens): Rela is phosphorylated at: ser276 by the catalytic subunit of protein kinase a (pkac), msk1 and msk2; at ser311 by the atypical pkczeta; at ser468 by ikkbeta, ikkepsilon and glycogen-synthase kinase-3beta (gsk3beta); at ser529 by ck2; and at ser536 by ikkbeta, ikkalfa, ikkepsilon, nf-kb activating kinase (nak, also known as tank-binding kinase-1 tbk1)) and rsk1 (also known as p90 ribosomal protein s6 kinase (p90s6k) .
  Evidence (PMID 16407239; Homo sapiens, T-lymphocyte): Rela is phosphorylated at: ser276 by the catalytic subunit of protein kinase a (pkac), msk1 and msk2; at ser311 by the atypical pkczeta; at ser468 by ikkbeta, ikkepsilon and glycogen-synthase kinase-3beta (gsk3beta); at ser529 by ck2; and at ser536 by ikkbeta, ikkalfa, ikkepsilon, nf-kb activating kinase (nak, also known as tank-binding kinase-1 tbk1)) and rsk1 (also known as p90 ribosomal protein s6 kinase (p90s6k) .

GSK3B destabilizes SMAD3 by phosphorylation at Thr66 (NVNTKCItIPRSLDG).
  Evidence (PMID 18172167; Homo sapiens): Mechanistically, axin facilitates gsk3-beta-mediated phosphorylation of smad3 at thr66, which triggers smad3 ubiquitination and degradation.

GSK3B down-regulates the activity of JUN by phosphorylation at Ser249 (LSPIDMEsQERIKAE), Thr239 (VPEMPGEtPPLSPID), Ser243 (PGETPPLsPIDMESQ).
  Evidence (PMID 1846781; in vitro): Phosphorylation of recombinant human c-jun proteins in vitro by gsk-3 decreases their dna-binding activity.
  Evidence (PMID 16023596; Homo sapiens, HEK-293 cell): The c-jun and c-myc oncogenic transcription factors are highly unstable proteins due to polyubiquitination. Similar to c-myc, we report here that phosphorylation of c-jun by gsk3 creates a high-affinity binding site for the e3 ligase fbw7, which targets c-jun for polyubiquitination and proteasomal degradation similar to c-myc, we report here that phosphorylation of c-jun by gsk3 creates a high-affinity binding site for the e3 ligase fbw7, which targets c-jun for polyubiquitination and proteasomal degradation.Phosphorylation of Thr-239 and Ser-243 is required for Fbw7-mediated c-Jun disappearance

GSK3B up-regulates the activity of GSK3B by phosphorylation at Tyr216 (RGEPNVSyICSRYYR).
  Evidence (PMID 14570592; Homo sapiens, HEK-293 cell): However, in the present study, we clearly demonstrate that GSK3_ is capable of catalysing the autophosphorylation of Tyr216 in vitro.
  Evidence (PMID 20331603; Homo sapiens): Phosphorylation of the residue Tyrosine in 216 position results in the constitutive activity of GSK-3beta and believed to be important target for signal transduction.

GSK3B down-regulates MAPK14 by binding.
  Evidence (PMID 17726008; Homo sapiens): Here we show that similar to the interaction with traf4 and axin, the kinase domain of mekk4 interacts with the multifunctional serine/threonine kinase gsk3beta. Gsk3beta binding to mekk4 blocks mekk4 dimerization that is required for mekk4 activation, effectively inhibiting mekk4 stimulation of the jnk and p38 mapk pathways

GSK3B up-regulates the activity of XIAP by phosphorylation at Thr180 (WPDYAHLtPRELASA).
  Evidence (PMID 29678905; Homo sapiens, HEK-293T cell): We now demonstrate that XIAP is phosphorylated by GSK3 at threonine 180, and that an alanine mutant (XIAPT180A) exhibits decreased Wnt activity compared to wild-type XIAP in cultured human cells and in Xenopus embryos.

GSK3B down-regulates the quantity of IKBKG by phosphorylation.
  Evidence (PMID 27929056; Homo sapiens): For analysis of phosphorylation of NEMO on Ser8 and Ser17 by GSK-3, we generated phospho-specific antibodies (anti-phospho-NEMO-Ser8 and anti-phospho-NEMO-Ser17) while anti-phospho-NEMO-Ser31 and anti-phospho-NEMO-Ser43 were commercially available. Indeed, GSK-3β was able to phosphorylate all four serines of rhNEMO in a time-dependent manner in an in vitro kinase assay (Fig. 3a). In this study, we identified NEMO as a GSK-3β substrate that is phosphorylated at several serine residues located within the N-terminal domain. The kinase forms a complex with wild-type NEMO while point mutations of NEMO at the specific serines abrogated GSK-3β binding and subsequent phosphorylation of NEMO resulting in its destabilization

GSK3B up-regulates the activity of TP53 by phosphorylation at Ser33 (LPENNVLsPLPSQAM).
  Evidence (PMID 11483158; Homo sapiens): Glycogen synthase kinase3 beta phosphorylates serine 33 of p53 and activates p53's transcriptional activity.

GSK3B up-regulates the activity of CREB1 by phosphorylation at Ser129 (QKRREILsRRPSYRK).
  Evidence (PMID 12162494; Rattus norvegicus): GSK-3 can phosphorylate CREB at S129 Transactivation of CREB is significantly reduced (p ≤ 0.05) by 86% for the S129A mutant

GSK3B down-regulates the activity of NOTCH2 by phosphorylation at Ser2070 (DEYNVTPsPPGTVLT), Thr2068 (LLDEYNVtPSPPGTV), Ser2093 (GPNRSFLsLKHTPMG), Thr2074 (VTPSPPGtVLTSALS).
  Evidence (PMID 12794074; Homo sapiens, HEK-293 cell): Ser-2093 is efficiently phosphorylated by GSK-3β and, to a minor extent, residues Thr-2068 and/or Ser-2070 and Thr-2074 of Notch2 are also targets for GSK-3β-dependent phosphorylation. We also find that GSK-3β-dependent phosphorylation of Notch2 is inhibiting transcriptional activation of different Notch target genes.
  Evidence (PMID 12794074; Homo sapiens, HEK-293 cell): We show that gsk-3beta directly binds at c-terminal of the notch2 ankyrin repeats and phosphorylates thr-2068 and/or ser-2070, thr-2074, and thr-2093.

GSK3B up-regulates the activity of IRF3 by phosphorylation.
  Evidence (PMID 23685991; Homo sapiens): Invitro, both GSK3alpha and GSK3beta phosphorylate IRF3 at the linker region.

GSK3B stabilizes NFKB1 by phosphorylation at Ser907 (QAHSLPLsPASTRQQ), Ser903 (KTTSQAHsLPLSPAS).
  Evidence (PMID 12871932; Mus musculus, fibroblast): GSK-3 beta forms an in vivo complex with and specifically phosphorylates NF-kappa B1/p105 at Ser-903 and Ser-907 in vitro. GSK-3 beta has a dual effect on p105: it stabilizes p105 under resting conditions and primes p105 for degradation upon tumor necrosis factor (TNF)-alpha treatment. Indeed, constitutive processing of p105 to p50 occurs at a higher rate in cells lacking GSK-3 beta with respect to wild-type cells and can be reduced upon reintroduction of GSK-3 beta by transfection. S903A and S907A point mutations impair p105 proteolysis in response to TNF-α.

IRAK1 (Interleukin-1 receptor-associated kinase 1) up-regulates STAT3 by phosphorylation at Ser727 (NTIDLPMsPRTLDSL).
  Evidence (PMID 15465816; Homo sapiens): Irak1 can directly use stat3 as a substrate and cause stat3 serine 727 phosphorylation.

IRAK1 up-regulates the activity of IRAK1 by phosphorylation at Thr387 (RTQTVRGtLAYLPEE), Thr209 (LCEISRGtHNFSEEL), Thr66 (CERSGQRtASVLWPW), Ser376 (GSSPSQSsMVARTQT).
  Evidence (PMID 14625308; Homo sapiens): Sequential autophosphorylation steps in the interleukin-1 receptor-associated kinase-1 regulate its availability as an adapter in interleukin-1 signalingthis identifies irak-1 as a novel type of adapter protein, which employs its own kinase activity to introduce negative charges adjacent to the protein interaction domain, which anchors irak-1 at the active receptor complex. Thus, irak-1 regulates its own availability as an adapter molecule by sequential autophosphorylation.
  Evidence (PMID 11960013; in vitro): In vitro the IRAK-1 activation loop is a good substrate for IRAK-4, and that T387 and S376 are the main sites of phosphorylation by both IRAK-1 and IRAK-4.
  Evidence (PMID 14625308; Homo sapiens, HEK-293 cell): Sequential autophosphorylation steps in the interleukin-1 receptor-associated kinase-1 regulate its availability as an adapter in interleukin-1 signalingthis identifies irak-1 as a novel type of adapter protein, which employs its own kinase activity to introduce negative charges adjacent to the protein interaction domain, which anchors irak-1 at the active receptor complex. Thus, irak-1 regulates its own availability as an adapter molecule by sequential autophosphorylation
  Evidence (PMID 12138165; Chlorocebus aethiops, COS-1 cell): T66E mutations interfered with the ability of IRAK to autophosphorylate. Thr-66 mutations abolished the capacity of IRAK to dimerize.

IRAK1 up-regulates the activity of TRAF6 by binding.
  Evidence (PMID 8837778; Homo sapiens, HEK-293 cell): Il-1 treatment of 293 cells induces the association of traf6 with irak.
  Evidence (PMID 12242293; Homo sapiens): We now find that the phosphorylated IRAK in turn recruits TRAF6 to the receptor complex (complex I), which differs from the previous concept that IRAK interacts with TRAF6 after it leaves the receptor. IRAK then brings TRAF6 to TAK1

IRAK1 up-regulates PELI3 by phosphorylation.
  Evidence (PMID 17997719; Homo sapiens): Pellino3 physically interacts with il-1r-associated kinase-1, tnf receptor-associated factor-6, tgf-beta-activated kinase-1, and nf-kappab-inducing kinase in an il-1-dependent manner in the present study, we demonstrate that irak1 and irak4 phosphorylate pellino isoforms in vitro and that phosphorylation greatly enhances pellino's e3 ubiquitin ligase activity.
  Evidence (PMID 12874243; Homo sapiens): Pellino3 physically interacts with il-1r-associated kinase-1, tnf receptor-associated factor-6, tgf-beta-activated kinase-1, and nf-kappab-inducing kinase in an il-1-dependent manner in the present study, we demonstrate that irak1 and irak4 phosphorylate pellino isoforms in vitro and that phosphorylation greatly enhances pellino's e3 ubiquitin ligase activity.

TIRAP (Toll/interleukin-1 receptor domain-containing adapter protein) up-regulates the activity of TRAF6 by binding.
  Evidence (PMID 19592497; Homo sapiens, BTO:0006328): Mal interaction with TRAF6 is required for NF-κB transactivation

TIRAP up-regulates the activity of MYD88 by binding.
  Evidence (PMID 11544529; Homo sapiens): Here we describe a protein, Mal (MyD88-adapter-like), which joins MyD88 as a cytoplasmic TlR-domain-containing protein in the human genome. Mal activates NF-_B, Jun amino-terminal kinase and extracellular signal-regulated kinase-1 and -2.
  Evidence (PMID 25948473; Homo sapiens): Stimulation of Toll-like receptor (TLR) 4 leads to the activation of both MyD88-dependent and MyD88-independent pathways through the recruitment of adaptors TIRAP/MyD88 and TRIF/TRAM, respectively.

SMAD3 (SMAD family member 3) up-regulates the activity of SMAD3 by binding.
  Evidence (PMID 9670020; Chlorocebus aethiops): Smad2 and Smad3 form homo-oligomers upon phosphorylation by the constitutively active TGF-beta type I receptor, and this oligomerization does not require Smad4

XIAP (E3 ubiquitin-protein ligase XIAP) up-regulates the activity of RIPK2 by ubiquitination at Lys61 (PLLDSERkDVLREAE).
  Evidence (PMID 31350258; Homo sapiens, HeLa cell): XIAP is the essential E3 for RIPK2 ubiquitination and interacts with RIPK2 through its baculoviral IAP-repeat (BIR).

SMAD2 up-regulates CREB1 by binding; acting in SMAD2/SMAD4.
  Evidence (PMID 9689110; Homo sapiens): We demonstrate that human smad2 and smad4, two essential smad proteins involved in mediating tgf-beta transcriptional responses in endothelial and other cell types, can functionally interact with the transcriptional coactivator creb binding protein (cbp). This interaction is specific in that it requires ligand (tgf-beta) activation and is mediated by the transcriptional activation domains of the smad proteins.

SMAD2 up-regulates the activity of SMAD2 by binding.
  Evidence (PMID 9670020; Homo sapiens): Smad2 and Smad3 form homo-oligomers upon phosphorylation by the constitutively active TGF-beta type I receptor, and this oligomerization does not require Smad4

MAPK14 (Mitogen-activated protein kinase 14) up-regulates the activity of RPS6KA5 by phosphorylation at Thr581 (PDNQPLKtPCFTLHY), Ser360 (TEMDPTYsPAALPQS), Ser376 (EKLFQGYsFVAPSIL).
  Evidence (PMID 9687510; Homo sapiens, HeLa cell): Mitogen- and stress-activated protein kinase-1 (msk1) is directly activated by mapk and sapk2/p38,.
  Evidence (PMID 15568999; Homo sapiens): Msk1 (mitogen- and stress-activated protein kinase) is a kinase activated in cells downstream of both the erk1/2 (extracellular-signal-regulated kinase) and p38 mapk (mitogen-activated protein kinase) cascades. In the present study, we show that, in addition to being phosphorylated on thr-581 and ser-360 by erk1/2 or p38, msk1 can autophosphorylate on at least six sites
  Evidence (PMID 15568999): In the present study, we show that, in addition to being phosphorylated on Thr-581 and Ser-360 by ERK1/2 or p38, MSK1 can autophosphorylate on at least six sites: Ser-212, Ser-376, Ser-381, Ser-750, Ser-752 and Ser-758. Of these sites, the N-terminal T-loop residue Ser-212 and the 'hydrophobic motif' Ser-376 are phosphorylated by the C-terminal kinase domain of MSK1, and their phosphorylation is essential for the catalytic activity of the N-terminal kinase domain of MSK1

MAPK14 up-regulates TP53 by phosphorylation at Ser15 (PSVEPPLsQETFSDL), Ser33 (LPENNVLsPLPSQAM).
  Evidence (PMID 11258706; Homo sapiens, MCF-7 cell): P38 regulates p53, but also in p53-defective tumor cells rewire their checkpoint response and become dependent in the p38/mk2 pathway in mcf-7 cells, p38 kinase activated p53 more effectively than other members of the ras pathway. p53 and p38 kinase exist in the same physical complex, and co-expression of p38 stabilized p53 protein. In vitro, p38 kinase phosphorylated p53 at ser33 and ser46, a newly identified site.
  Evidence (PMID 22975381; Homo sapiens, MCF-7 cell): P38 regulates p53, but also in p53-defective tumor cells rewire their checkpoint response and become dependent in the p38/mk2 pathway in mcf-7 cells, p38 kinase activated p53 more effectively than other members of the ras pathway. p53 and p38 kinase exist in the same physical complex, and co-expression of p38 stabilized p53 protein. In vitro, p38 kinase phosphorylated p53 at ser33 and ser46, a newly identified site.
  Evidence (PMID 17535811; Homo sapiens, MCF-7 cell): P38 regulates p53, but also in p53-defective tumor cells rewire their checkpoint response and become dependent in the p38/mk2 pathway in mcf-7 cells, p38 kinase activated p53 more effectively than other members of the ras pathway. p53 and p38 kinase exist in the same physical complex, and co-expression of p38 stabilized p53 protein. In vitro, p38 kinase phosphorylated p53 at ser33 and ser46, a newly identified site.

MAPK14 stabilizes TP53 by phosphorylation at Ser15 (PSVEPPLsQETFSDL).
  Evidence (PMID 10781582; Homo sapiens, JB6 Cl41 cell): Serine 15 phosphorylation of p53 leads to a stabilization of p53 by reducing its interaction with murine double minute 2, a negative regulatory partner[...]These results strongly suggest that both ERKs and p38 kinase have a direct role in UVB-induced phosphorylation of p53 at serine 15 in vivo.

MAPK14 up-regulates the activity of TP53 by phosphorylation at Ser15 (PSVEPPLsQETFSDL), Ser46 (AMDDLMLsPDDIEQW), Ser392 (FKTEGPDsD), Ser33 (LPENNVLsPLPSQAM).
  Evidence (PMID 10581258; Homo sapiens, MCF-7 cell): P38 regulates p53, but also in p53-defective tumor cells rewire their checkpoint response and become dependent in the p38/mk2 pathway in mcf-7 cells, p38 kinase activated p53 more effectively than other members of the ras pathway. p53 and p38 kinase exist in the same physical complex, and co-expression of p38 stabilized p53 protein. In vitro, p38 kinase phosphorylated p53 at ser33 and ser46, a newly identified site.
  Evidence (PMID 10747897): We demonstrate that anisomycin- and tumor necrosis factor--induced phosphorylation of p53 at Ser-392, which is important for the transcriptional activity of this growth suppressor protein, requires p38 MAP kinase
  Evidence (PMID 17535811; Homo sapiens, MCF-7 cell): P38 regulates p53, but also in p53-defective tumor cells rewire their checkpoint response and become dependent in the p38/mk2 pathway in mcf-7 cells, p38 kinase activated p53 more effectively than other members of the ras pathway. p53 and p38 kinase exist in the same physical complex, and co-expression of p38 stabilized p53 protein. In vitro, p38 kinase phosphorylated p53 at ser33 and ser46, a newly identified site.
  Evidence (PMID 15642743; Homo sapiens, HeLa cell): Recombinant p38 phosphorylated recombinant p53 on serine 46 in vitro. Inhibition of p38 MAPK by pharmacological inhibitors, dominant-negative p38, or small interfering RNA, suppressed p53S46P

MAPK14 down-regulates GSK3B by phosphorylation at Ser389 (ARIQAAAsTPTNATA).
  Evidence (PMID 18451303; Homo sapiens, brain): Here, we show that p38 mitogen-activated protein kinase (mapk) also inactivates gsk3beta by direct phosphorylation at its c terminus, and this inactivation can lead to an accumulation of beta-catenin.
  Evidence (PMID 17726008; Homo sapiens, brain): However p38alfa also inactivates gsk3b by direct phosphorilation of the c-terminal residue ser389. this non-canonicl p38 mapk-dependent phosphorilation of gsk3b seems to occur primarily in the brain and thymocytes.

MAPK14 up-regulates the activity of SMAD3 by phosphorylation at Ser204 (NHSMDAGsPNLSPNP), Ser208 (DAGSPNLsPNPMSPA).
  Evidence (PMID 14512875; Rattus norvegicus): P38 mapk mediates fibrogenic signal through smad3 phosphorylation in rat myofibroblasts. the phosphorylation promoted hetero-complex formation and nuclear translocation of smad3 and smad4.
  Evidence (PMID 15520018; Homo sapiens, MCF-10A cell): Smad3 was phosphorylated at both Ser203 and Ser207 in untreated MCF10CA1h cells and the p38 and ROCK inhibitors each down-regulated phosphorylation at these sites. we demonstrate that phosphorylation at Ser203 and Ser207 residues is required for the full transactivation potential of Smad3, and that these residues are targets of the p38 and Rho/ROCK pathways.

MAPK14 up-regulates STAT3 by phosphorylation at Ser727 (NTIDLPMsPRTLDSL).
  Evidence (PMID 18691976; Homo sapiens): Kinase-selective enrichment enables quantitative phosphoproteomics of the kinome across the cell cycle.
  Evidence (PMID 17502367; Homo sapiens): All stats are phosphorylated on at least one serine residue in their tad specifically, ser727 in stats 1 and 3 and ser721 in stat4. Stat serine kinases have been identified through the use of inhibitors, dominant-negative alleles, and in vitro kinase assays. They include mapk (p38mapk: stats 1, 3, 4;erk: stat3, 5;jnk: stat3), pkc_ (stat1, stat3), mtor (stat3), nlk (stat3 (42)), and camkii and ikk_ (stat1 (39, 40, 43)).STAT Serine phosphorylation regulates transcriptional activity (see below).

MAPK14 up-regulates FOXO (protein family) by phosphorylation at Ser7 (sPAPLSPL).
  Evidence (PMID 22128155; Homo sapiens, breast cancer cell): Ogether, our results suggest that p38 phosphorylation of foxo3a on ser-7 is essential for its nuclear relocalization in response to doxorubicin

MAPK14 down-regulates the activity of TAB1 by phosphorylation at Ser423 (QMVNGAHsASTLDEA), Ser438 (TPTLTNQsPTLTLQS), Thr431 (ASTLDEAtPTLTNQS).
  Evidence (PMID 19393267; Homo sapiens): Egfr-mediated phosphorylation of tab1 was completely inhibited by a chemical inhibitor and sirna of p38alpha. The phosphorylation of tab1 was occurred at ser-423 and thr-431, the residues underlying the p38-mediated feedback inhibition of tak1.
  Evidence (PMID 14592977; Homo sapiens, macrophage): Tab1, a subunit of the kinase tak1, was phosphorylated by sapk2a/p38alpha at ser423, thr431 and ser438 in vitro. the results presented here also show that sapk2a/p38? Suppresses the activity of tak1 in cells, because the activation of tak1 by proinflammatory cytokines and lps is enhanced if cells are first pre?incubated With sb 203580 or in cells that do not express sapk2a/p38?.

MAPK14 up-regulates the activity of AKT (protein family) (indirect).
  Evidence (PMID 12181443; Homo sapiens): We show [] that the kinase activity and s473 phosphorylation of akt induced by lpa and s1p requires both mitogen-activated protein (map) kinase kinase (mek) and p38 map kinase. [] among different stimuli tested, platelet-derived growth factor stimulates s473 phosphorylation of akt in a mek- and p38-dependent manner. However, epidermal growth factor, thrombin, and endothelin-1?stimulated Akt s473 phosphorylation require p38 but not mek.

MAPK14 up-regulates Proliferation (phenotype) (indirect).
  Evidence (PMID 15824134; Homo sapiens, skeletal muscle): Inhibition of p38 / MAPKs (a) promotes exit from the cell cycle, (b) prevents differentiation, and (c) insulates the cell from most external stimuli allowing the satellite cell to maintain a quiescent state. Activation of satellite cells and p38 / MAPKs occurs concomitantly, providing further support that these MAPKs function as a molecular switch for satellite cell activation

MAPK14 down-regulates the activity of AKT (protein family) (indirect).
  Evidence (PMID 20626350; Homo sapiens): On the other hand, p38 alfa may negatively modulate akt activity, indipendently of pi3k by regulating the interaction between caveolin 1 and pp2a through a mechanism dependent on cell attachment.

TICAM2 (TIR domain-containing adapter molecule 2) up-regulates the activity of TICAM1 by binding.
  Evidence (PMID 14519765; Homo sapiens, macrophage): Tram binds trif directly and recruits it to tlr4

TICAM1 (TIR domain-containing adapter molecule 1) up-regulates the activity of TBK1 by binding.
  Evidence (PMID 14530355; Homo sapiens, HEK-293 cell): Toll/il-1 receptor domain-containing adaptor inducing ifn-beta (trif) associates with tnf receptor-associated factor 6 and tank-binding kinase 1, and activates two distinct transcription factors, nf-kappa b and ifn-regulatory factor-3, in the toll-like receptor signaling

MYD88 (Myeloid differentiation primary response protein MyD88) up-regulates the activity of IRAK1 by binding.
  Evidence (PMID 39619146; Homo sapiens, intestinal epithelial cell): MyD88 recruits and activates IL-1 receptor-associated kinase-1 (IRAK-1), which subsequently leads to the activation of TNF receptor-associated factor 6 (TRAF6).
  Evidence (PMID 10217414; Mus musculus, EL-4 cell): Interleukin-1 (il-1) stimulates the association of the il-1 receptor-associated protein kinase (irak) with the heterodimer of il-iri and il-iracp via the adapter protein myd88. Myd88 binds to both irak (il-1 receptor-associated kinase) and the heterocomplex (the signaling complex) of the two receptor chains and thereby mediates the association of irak with the receptor.

MYD88 up-regulates the activity of TRAF6 by binding.
  Evidence (PMID 28404732; Homo sapiens): In innate immunity, nearly all Toll-like receptors (TLRs), as well as the receptors of the interleukin 1 (IL-1) family of cytokines, initiate signaling by recruiting the adaptor protein MyD88. This is followed by the interaction of IL-1-receptor (IL-R)-associated kinase 4 (IRAK4) with MyD88 and then the interaction of other IRAK family members with IRAK4, to form an oligomeric complex, termed the Myddosome (8, 9). IRAK1 and IRAK2 can then interact with TRAF6 (10, 11) and induce TRAF6 dimerization (12), which triggers the activation of its E3 ligase activity

NOD2 (Nucleotide-binding oligomerization domain-containing protein 2) up-regulates NfKb-p65/p50 (complex) (indirect).
  Evidence (PMID 18079694; Homo sapiens): Nod1 and Nod2 stimulation activates NF-kappaB through RICK, a caspase-recruitment domain-containing kinase.

NOD2 up-regulates the activity of RIPK2 by binding.
  Evidence (PMID 17355968; Homo sapiens): The function of NOD2 could be to recruit RICK at the plasma membrane to form an active complex able to activate part of the NF-κB pathway. NOD2 induces a membrane recruitment of RICK that is dependent on a CARD-CARD interaction.

NOD2 increases the expression of IRF4 by transcriptional regulation (indirect).
  Evidence (PMID 24670424; Homo sapiens, HEK-293T cell): NOD2 activation results in increased interferon regulatory factor 4 (IRF4) expression

NOD2 up-regulates the activity of ATG16L1 by binding.
  Evidence (PMID 19898471; Homo sapiens, HeLa cell): By a mechanism independent of the adaptor RIP2 and transcription factor NF-kappaB, Nod1 and Nod2 recruited the autophagy protein ATG16L1 to the plasma membrane at the bacterial entry site. Our results link bacterial sensing by Nod proteins to the induction of autophagy and provide a functional link between Nod2 and ATG16L1, which are encoded by two of the most important genes associated with Crohn's disease.

TRAF6 (TNF receptor-associated factor 6) up-regulates the activity of IRAK1 by ubiquitination at Lys134 (AEAWSPRkLPSSAST), Lys180 (SPAPSSTkPGPESSV).
  Evidence (PMID 18347055; Homo sapiens, HEK-293 cell): K63-linked polyubiquitination of proximal signaling proteins is a common mechanism used by diverse innate immune receptors for recruiting IKK and activating NF-_B

TRAF6 down-regulates the activity of STAT3 by ubiquitination.
  Evidence (PMID 23185365; Homo sapiens): TRAF6 Interacts with STAT3 and Mediates the Ubiquitination of STAT3. TRAF6 Represses the Transcriptional Activity of STAT3.

TRAF6 up-regulates the activity of TRAF6 by ubiquitination.
  Evidence (PMID 18758450; Homo sapiens): Here we report that the ubiquitin ligase (e3) traf6 interacts with a consensus motif present in tbetari. The tbetari-traf6 interaction is required for tgf-beta-induced autoubiquitylation of traf6 and subsequent activation of the tak1-p38/jnk pathway, which leads to apoptosis.
  Evidence (PMID 17135271; Homo sapiens, HEK-293 cell): These data establish a signaling cascade in which regulated site-specific Lys-63-linked TRAF6 auto-ubiquitination is the critical upstream mediator of IKK.

TRAF6 up-regulates TICAM1 by polyubiquitination.
  Evidence (PMID 20047764; Homo sapiens): Here, we show that the TRAF family proteins directly bind TICAM-1 and demonstrate that TRAF2 and TRAF6 bind different sites of the N-terminal TICAM-1 and accelerate its polyubiquitination. we speculate that polyubiquitination of TICAM-1 by TRAF2 and TRAF6 is required for TICAM-1 to induce IRF-3 and NF-κB activation. This is supported by the observation that polyubiquitination of TICAM-1 was required for TRAF3-binding to TICAM-1

TRAF6 up-regulates the activity of MAP3K7 by ubiquitination at Lys34 (NFEEIDYkEIEVEEV).
  Evidence (PMID 18758450; Homo sapiens): Intriguingly, TGF-beta-induced TRAF6-mediated Lys 63-linked polyubiquitylation of TAK1 Lys 34 correlates with TAK1 activation. Our data show that TGF-beta specifically activates TAK1 through interaction of TbetaRI with TRAF6, whereas activation of Smad2 is not dependent on TRAF6.

TRAF6 up-regulates the activity of TP53 by ubiquitination at Lys24 (ETFSDLWkLLPENNV).
  Evidence (PMID 27818144; Homo sapiens): Here, we show that TRAF6 E3 ligase is a crucial factor to restrict mitochondrial translocation of p53 and spontaneous apoptosis by promoting K63-linked ubiquitination of p53 at K24 in cytosol, and such ubiquitination limits the interaction between p53 and MCL-1/BAK. We mutated every conserved lysine (K) residue on p53 and found that TRAF6 preferentially ubiquitinates p53 at K24 in the in vivo ubiquitination assay (XREF_FIG, XREF_SUPPLEMENTARY, XREF_SUPPLEMENTARY and XREF_SUPPLEMENTARY).

TRAF6 up-regulates the activity of TAB2 by binding.
  Evidence (PMID 25290089; Homo sapiens): The irak1/traf6 complex can also activate jnk and p38 signalling through assembly of a catalytically active tab2-tab3-tak1 complex.

TRAF6 up-regulates the activity of TAB1 by binding.
  Evidence (PMID 25290089; Homo sapiens): The irak1/traf6 complex can also activate jnk and p38 signalling through assembly of a catalytically active tab2-tab3-tak1 complex.

TRAF6 destabilizes IL1R1 by ubiquitination.
  Evidence (PMID 19232518; Homo sapiens): We found that of all TRAFs and E3 ligases examined, TRAF6 preferentially ubiquitinated IL-1R1.

IKBKG up-regulates NfKb-p65/p50 (complex) by phosphorylation; acting in IKK-complex.
  Evidence (PMID 15489227; Homo sapiens): Chromatographic fractionation of cell extracts allowed the identification of two distinct enzymatic activities phosphorylating ser-536. Peak 1 represents an unknown kinase, whereas peak 2 contained ikkalpha, ikkbeta, ikkepsilon, and tbk1. collectively, our results provide evidence for at least five kinases that converge on ser-536 of p65 and a novel function for this phosphorylation site in the recruitment of components of the basal transcriptional machinery to the interleukin-8 promoter.

IKBKG up-regulates the activity of IKBKB by binding; acting in IKK-complex; target in IKK-complex.
  Evidence (PMID 12192055; Homo sapiens): The n-terminal domain of ikkgamma is required both for the binding of ikkalfa and ikkbeta and their assembly into a high-molecular-weight complex essential for activation
  Evidence (PMID 20300203; Homo sapiens): The n-terminal domain of ikkgamma is required both for the binding of ikkalfa and ikkbeta and their assembly into a high-molecular-weight complex essential for activation

IKBKG down-regulates the activity of NFKBIA by phosphorylation at Ser32 (LLDDRHDsGLDSMKD).
  Evidence (PMID 18412279; Homo sapiens, PBMC cell line): IκB components are phosphorylated on two amino-terminal serine residues by the IκB kinase (IKK) complex, composed of two catalytic proteins, IKKα and IKKβ, and the regulatory subunit IKKγ (NEMO, IKBKG). This modification targets IκB for degradation by the proteasome, allowing the release and nuclear translocation of NF-κB.

NfKb-p65/p50 (complex: NFKB1, RELA) increases the expression of TP53 (indirect).
  Evidence (PMID 15044535; Homo sapiens): These results indicate that nf-kb actions occur upstream of p53 to regulate both p53 levels and activity.

NfKb-p65/p50 (complex) increases the expression of IL6 by transcriptional regulation (indirect).
  Evidence (PMID 20219869; Homo sapiens, skeletal muscle): Once in the nucleus, NF-kB can induce the transcription of iNOS, TNF-alpha, and IL-1, which may then promote further NF-kB activation, as well as elevate the expression of other inflammatory mediators such as CCL2 and IL-6.

NfKb-p65/p50 (complex) up-regulates Inflammation (phenotype) (indirect).
  Evidence (PMID 25309941): Following GSK3β activation, NF-κB is translocated from the cytoplasm to the nucleus and binds transcriptional sites with CBP leading to an increase in the transcription of pro-inflammatory cytokines (IL-1β, TNF-α, and IL-6).
  Evidence (PMID 24168260; Homo sapiens): NF-κB, which can be activated by mitogen-activated protein kinases (MAPKs) (12), is responsible for the transcription of inflammatory factors and profibrotic cytokines, which promote an inflammatory response and fibrosis
  Evidence (PMID 20457564; Homo sapiens): The nuclear factor NF-kappaB pathway has long been considered a prototypical proinflammatory signaling pathway, largely based on the role of NF-kappaB in the expression of proinflammatory genes including cytokines, chemokines, and adhesion molecules.

NfKb-p65/p50 (complex) up-regulates JUN by binding.
  Evidence (PMID 18174238; Homo sapiens): Chromatin immunoprecipitation (chip) analysis confirmed the serum-induced recruitment of jund to the promoter in vivo and showed that the presence of jund was dependent on the presence of p65 and p50, indicating a protein-protein-dependent mechanism of jund recruitment

NfKb-p65/p50 (complex) increases the expression of NOS2 by transcriptional regulation (indirect).
  Evidence (PMID 20219869; Homo sapiens, skeletal muscle): Once in the nucleus, NF-kB can induce the transcription of iNOS, TNF-alpha, and IL-1, which may then promote further NF-kB activation, as well as elevate the expression of other inflammatory mediators such as CCL2 and IL-6.

NfKb-p65/p50 (complex) up-regulates NOS2 by transcriptional regulation (indirect).
  Evidence (PMID 20219869; skeletal muscle): Once in the nucleus, NF-kB can induce the transcription of iNOS, TNF-alpha, and IL-1, which may then promote further NF-kB activation, as well as elevate the expression of other inflammatory mediators such as CCL2 and IL-6.

NfKb-p65/p50 (complex) up-regulates IL6 by transcriptional regulation (indirect).
  Evidence (PMID 20086235; Homo sapiens, macrophage): Both NF-κBs bind to a conserved DNA motif (80) that is found in numerous IL-1–responsive genes, in particular the ones encoding IκBα (81), IL-6 (82), IL-8 (18, 83,84), monocyte chemoattractant protein 1 (MCP1) (28), and cyclooxygenase 2 (COX2)

NfKb-p65/p50 (complex) up-regulates the quantity of miR-155 (microRNA) by transcriptional regulation (indirect).
  Evidence (PMID 26055960; Homo sapiens): Our results suggest that activating mutation of FLT3 in AML can lead, to increased expression of miR-155, which then causes down-regulation of SPI1 and CEBPB and consequently causes block of myeloid differentiation.

NfKb-p65/p50 (complex) increases the expression of NLRP3 inflammasome (complex) by transcriptional regulation (indirect).
  Evidence (PMID 28531279; Homo sapiens): The activation of NLRP3 inflammasomes in macrophages requires two stimuli. The first signal, called priming, is provided by an inflammatory stimulus such as TLRs and TNF-α receptor (TNFR) that leads to NF-κB-mediated NLRP3 expression and post-translational modifications of NLRP3

Genes: AIFM2, AKT1, AKT2, AKT3, ATG12, ATG16L1, ATG5, BIRC3, CASP1, CCL2, CHUK, CLIP1, CREB1, EP300, FOXO1, FOXO3, FOXO4, FOXO6, GSK3B, IFNG, IKBKB, IKBKG, IL1B, IL1R1, IL6, IL6R, IL6ST, IRAK1, IRF3, IRF4, ITCH, JAK1, JUN, MAP2K3, MAP2K4, MAP2K6, MAP2K7, MAP3K7, MAPK10, MAPK11, MAPK12, MAPK13, MAPK14, MAPK3, MAPK8, MAPK9, MYD88, NFKB1, NFKBIA, NLRP3, NOD2, NOS2, NOTCH2, PELI3, PRKACA, PRKACB, PRKACG, PYCARD, RBCK1, RELA, RIPK2, RNF31, RPS6KA5, SLC15A1, SLC15A4, SMAD2, SMAD3, STAT3, TAB1, TAB2, TBK1, TGFBR1, TICAM1, TICAM2, TIRAP, TLR2, TLR4, TNF, TP53, TRAF6, TRIP6, XIAP, ZNRF4

Pathway: CROHN_IEC (part 2 of 4)
SIGNOR pathway: SIGNOR-CROHN_IEC